Pathway figure: A model for the role of TBC1D9B in autophagy
Paper: Interaction of TBC1D9B with Mammalian ATG8 Homologues Regulates Autophagic Flux. Yong Liao, et al. Sci Rep. 2018;8:13496. PMC6131546, F7
Automatic matches of the figure's words to Homo sapiens gene names (unchecked): GABARAPL2, GABARAPL1, TBC1D9B, MTG1, RAB11A

Caption: A model for the role of TBC1D9B in autophagy. Multiple fusion of autophagosomes (blue) with other types of vesicles (gray) can occur during the biogenesis/maturation of autophagosomes in mammalian cells. The resultant vesicles, also known as amphisomes (green), could retain RAB molecules that are specific to the donor vesicles. Continuous presence of these RAB molecules may “misguide” the autophagosome to the trafficking pathway specified by these RAB molecules (orange) and their associated effector molecules (pink) and thus negatively affect autophagosome trafficking to the lysosomal compartment for degradation. The recruitment of TBC1D9B (red) or other TBC family GAP by the ATG8 homologues (yellow) following autophagy signaling could inactivate the specific RAB, such as RAB11A as in the case of TBC1D9B recruitment, causing the conversion of the GTP status to the GDP status, and the detachment of the RAB and/or the effector molecule from the autophagosomes. This activity may thus prevent the latter to move to the recycling pathway, and allow them to go to the lysosomal compartment for fusion and degradation, thus promoting autophagic flux.
